Intrahepatic bile acid burden, increased
Key event 2425, AOP-Wiki

Level of organisation: Cellular
Upstream events: Hepatic CYP7A1, increased
Downstream events: Hepatic BSEP (ABCB11), decreased

Part of:
- Intestinal FXR inhibition leading to steatohepatitis via gut‑liver axis dysregulation (AOP 642, as key event)